Von-Willebrand-Factor (cpd28333) in ModelSEED biochemistry

Synonyms: a von willebrand factor

MetaCyc Von-Willebrand-Factor

Consumed in:
- Von-Willebrand-Factor <=> Degraded-Von-Willebrand-Factor (rxn21427, EC 3.4.24.87)
- H2O + Von-Willebrand-Factor <=> (nothing) (rxn47235, EC 3.4.24.87)